Kinetic measurements of one enzymatic reaction
Plasmodium yoelii yoelii: NADH dehydrogenase (quinone) (EC 1.6.5.11).
  forward direction; rate law Michaelis-Menten; pH 8, 25 °C; Vmax 1.278e-06 ± 5.667e-08 katal g^-1, concentration(unknown compound) 0.006 mg/ml, concentration(Ubiquinone-1) 0.0001 M, concentration(NADH) 0 to 0.0002 M, Km(NADH) 6.32e-05 ± 6.9e-06 M
  forward direction; rate law Substrate inhibition; pH 8, 25 °C; Vmax 1.197e-06 ± 1.267e-07 katal g^-1, concentration(NADH) 0.0002 M, Ki(Ubiquinone-1) 0.000218 ± 9.7e-05 M, concentration(unknown compound) 0.006 mg/ml, concentration(Ubiquinone-1) 0 to 0.0001 M, Km(Ubiquinone-1) 7.2e-06 ± 1.7e-06 M

Reaction: NADH + H+ + Ubiquinone-1 <-> NAD+ + Ubiquinol (SABIO-RK)